MNXR161583: Phospholipid: diacylglycerol acyltransferase (14:0/20:4(5Z,8Z,11Z,14Z)/16:1(9Z))

Reaction: 1,2-Diacyl-sn-glycerol(14:0/20:4(5Z,8Z,11Z,14Z)) + Phosphatidylcholine(18:0/16:1(9Z)) = 1-18:0-2-lysophosphatidylcholine + Triacylglycerol (14:0/20:4(5Z,8Z,11Z,14Z)/16:1(9Z))
Not balanced or not checked.

The same reaction in each source database:
- BiGG PLDAGAT_MYRS_ARA_HDE_PC_4_c (Phospholipid: diacylglycerol acyltransferase (14:0/20:4(5Z,8Z,11Z,14Z)/16:1(9Z))): 1-18:0-2-lysophosphatidylcholine + Triacylglycerol (14:0/20:4(5Z,8Z,11Z,14Z)/16:1(9Z)) = Phosphatidylcholine(18:0/16:1(9Z)) + 1,2-Diacyl-sn-glycerol(14:0/20:4(5Z,8Z,11Z,14Z))
